Type: protein
Organism: Homo sapiens

Targets:
1. [this protein] up-regulates the activity of PABPC1 by binding. PMID 21883093
2. [this protein] up-regulates the activity of SP1 by binding. PMID 33627125
3. [this protein] down-regulates the activity of EIF4E by binding. PMID 17667941

Regulator: DDX3X
Identifier: O00571
Protein name: ATP-dependent RNA helicase DDX3X